Pathway figure: Inhibitory Effect of Rosae Multiflorae Fructus Extracts on the Receptor Activator of NFKB Ligand-Induced Osteoclastogenesis through Modulation of P38- and Ca2+-Mediated Nuclear Factor of Activated T-Cells Cytoplasmic 1 Expression
Paper: Inhibitory Effect of Rosae Multiflorae Fructus Extracts on the Receptor Activator of NF-κB Ligand-Induced Osteoclastogenesis through Modulation of P38- and Ca2+-Mediated Nuclear Factor of Activated T-Cells Cytoplasmic 1 Expression. Keun Ha Park, et al. J Bone Metab. 2020 Feb;27(1):53-63. PMC7064362, F5
Automatic matches of the figure's words to Homo sapiens gene names (unchecked): SYK, TRAF6, TEC, BTK, BLNK, FOS, NFATC1
Automatic matches of the figure's words to Mus musculus gene names (unchecked): Syk, Traf6, Tec, Btk, Blnk, Fos, Nfatc1

Caption: . Schematic diagram of the effect of Rosae Multiflorae fructus extract (RMF-E) on receptor activator of nuclear factor-κB ligand (RANKL)-induced osteoclastogenesis. The RANKL/RANK interaction may lead to mitogen-activated protein kinases (MAPKs) activation, followed by induction of c-Fos expression, and it also leads to Bruton's tyrosine kinase (BTK) and phospholipase C-γ2 (PLCγ2) activation inducing calcium signaling, followed by induction of nuclear factor-activated T cells c1 (NFATc1) expression and activation. RMF-E may inhibit NFATc1 induction via suppression of c-Fos and modulation of the BTK/PLCγ signaling pathways regulating Ca2+ signaling, resulting in the inhibition of RANKL-induced osteoclastogenesis. The red line indicates the inhibition pathway of RMF-E. TRAF6, tumor necrosis factor receptor associated factor 6; ITAM, immunoreceptor tyrosine-based activation motif.
